Organism: Homo sapiens
Category: Drug Action

Compounds and other labels in the diagram
Talbutal

Pathway: Talbutal Drug Metabolism Action Pathway (PW144434)